Organism: Homo sapiens

Complexes listed under this subunit:
1.  x2 [PDB; PDB:1mce, PDB:1mcd]

Subunit: P0DOX8